Target: USH1C
Organism: Homo sapiens
Identifier: Q9Y6N9
Protein name: Harmonin

Regulation collected from pathway and interaction resources:
- USH1C (Harmonin) acts on USH1C [DOMINO, HINT, HPRD, PDZBase; PMID 12407180, 26812017, 12485990]
- Binding partners, no direction known: ANKS4B [HINT, HPRD, HuRI; PMID 15461667, 33961781]; CDH23 [DIP, ELM, HINT, HPRD, LMPID, Lit-BM-17, SPIKE; PMID 19297620, 12407180, 12485990, 12588794, 22879593, 15590703, 16713569]; MYO7A [HINT, HPRD, SPIKE; PMID 12485990, 28660889, 12588794, 16713569, 17567809]; PCDH15 [SPIKE; PMID 15590703]; QKI [HPRD, SPIKE; PMID 16713569]

Intercellular roles and location: intracellular